A KEGG ortholog group

Reactions catalysed
  ATP + Urea + HCO3- <=> ADP + Orthophosphate + Urea-1-carboxylate (R00774)
  ATP + Guanidine + HCO3- <=> ADP + Orthophosphate + Carboxyguanidine (R13626)

Pathways
  Arginine biosynthesis (map00220)
  Atrazine degradation (map00791)
  Metabolic pathways (map01100)
  Biosynthesis of secondary metabolites (map01110)
  Microbial metabolism in diverse environments (map01120)

Functional classification
  Enzymes > 6. Ligases > 6.3  Forming carbon-nitrogen bonds > 6.3.4  Other carbon-nitrogen ligases > 6.3.4.6  urea carboxylase

Name of this ortholog: urea/guanidine carboxylase
KEGG ortholog K01941
Symbol: uca
EC: 6.3.4.6, 6.3.4.26

Genes in model organisms
  Pseudomonas aeruginosa PAO1: PA0495

Cross-references
  COG: COG0439 COG1984
  GO: 0004847

References
  Kanamori T et al. Enzymatic characterization of a prokaryotic urea carboxylase. J Bacteriol 186:2532-9 (2004) PMID:15090492
